PHTF2: innate immunity interactions
Curated in InnateDB. Organism: Homo sapiens.

PHTF2 interacts with ELAVL1 (physical association; PHTF2 rna). anti bait coimmunoprecipitation, epithelial cell, cervical cancer cell line, PMID 19322201